Pathway: riboflavin biosynthesis
Organism: Kluyveromyces marxianus (Yeast) (Candida kefyr)

Class: Cofactor biosynthesis

Member: 2,5-diamino-6-ribosylamino-4(3H)-pyrimidinone 5'-phosphate reductase, gene RIB7, UniProt Q9P4B8, EC 1.1.1.302
  2,5-diamino-6-(1-D-ribitylamino)pyrimidin-4(3H)-one 5'-phosphate + NADP(+) = 2,5-diamino-6-(1-D-ribosylamino)pyrimidin-4(3H)-one 5'-phosphate + NADPH + H(+) [RHEA:27278]
  2,5-diamino-6-(1-D-ribitylamino)pyrimidin-4(3H)-one 5'-phosphate + NAD(+) = 2,5-diamino-6-(1-D-ribosylamino)pyrimidin-4(3H)-one 5'-phosphate + NADH + H(+) [RHEA:27274]
  Function: Catalyzes an early step in riboflavin biosynthesis, the NADPH-dependent reduction of the ribose side chain of 2,5-diamino-6-ribosylamino-4(3H)-pyrimidinone 5'-phosphate, yielding 2,5-diamino-6-ribitylamino-4(3H)-pyrimidinone 5'-phosphate.
